Pathway figure: Nitric Oxide Production and Regulation in the Teleost Cardiovascular System
Paper: Nitric Oxide Production and Regulation in the Teleost Cardiovascular System. Daniela Giordano, et al. Antioxidants (Basel). 2022 May;11(5):957. PMC9137985, F1

Caption: Production and fate of NO. The major enzymatic pathway for NO synthesis is catalyzed by NOS isoforms in the presence of O2. Once produced, NO can be rapidly converted to nitrite with dissolved O2 by NO scavenging reactions, or can be inactivated to nitrate by oxygenated heme proteins. When de novo production via NOS is compromised under low O2, NO can be produced by the reduction nitrite in heme proteins, or by nitrate conversion to nitrite by xanthine oxidoreductase. NO signaling occurs by binding to (i) sGC promoting the canonical cGMP cascade, or (ii) heme-containing proteins, thiols, or amines, forming iron-nitrosyl (FeNO), S-nitroso (SNO) and N-nitroso (NNO) compounds promoting protein post-translational modifications. Excess NO can react with superoxide to form peroxynitrite (ONOO−), which in turn can react with lipids, DNA, protein thiols, and oxidize cysteine residues.
